bisdemethoxycurcumin synthase
EC 2.3.1.211
Class: Transferases > Acyltransferases > Transferring groups other than aminoacyl groups
Systematic name: 4-coumaroyl-CoA:malonyl-CoA 4-coumaryltransferase (bisdemethoxycurcumin-forming)
Also called: CUS; curcuminoid synthase (ambiguous)

## Reaction
2 4-coumaroyl-CoA + malonyl-CoA + H2O = 3 CoA + bisdemethoxycurcumin + 2 CO2

## Reactions in KEGG
2 p-Coumaroyl-CoA + Malonyl-CoA + H2O <=> 3 CoA + Bisdemethoxycurcumin + 2 CO2 (R10233)

## Substrates
4-coumaroyl-CoA; malonyl-CoA; H2O

## Products
CoA; bisdemethoxycurcumin; CO2

## Pathways
Stilbenoid, diarylheptanoid and gingerol biosynthesis (map00945)
Biosynthesis of secondary metabolites (map01110)

## Comment
A polyketide synthase characterized from the plant Oryza sativa (rice) that catalyses the formation of the C6-C7-C6 diarylheptanoid scaffold of bisdemethoxycurcumin. Unlike the process in the plant Curcuma longa (turmeric), where the conversion is carried out via a diketide intermediate by two different enzymes (EC 2.3.1.218, phenylpropanoylacetyl-CoA synthase and EC 2.3.1.217, curcumin synthase), the diketide intermediate formed by this enzyme remains within the enzyme's cavity and is not released to the environment.

## Orthologs
bisdemethoxycurcumin synthase (CUS, K17212)

## History
EC 2.3.1.211 created 2013

## References
Morita H et al. Structural basis for the one-pot formation of the diarylheptanoid scaffold by curcuminoid synthase from Oryza sativa. Proc Natl Acad Sci U S A 107:19778-83 (2010) PMID:21041675
